SDH3 (SGD:S000001624)
Organism: Saccharomyces cerevisiae S288C
Type: Gene Ontology causal activity model

Annotated activities:
- SDH3 acts in cellular respiration [mutant phenotype: PMID 16232921]
- SDH3 acts in protein insertion into mitochondrial inner membrane [mutant phenotype: PMID 22152483]
Other statements:
- SDH3 (contributes to succinate dehydrogenase (quinone) activity) [genetic interaction: PMID 18028869]
- SDH3 (located in mitochondrion) [high throughput direct assay: PMID 16823961]
- SDH3 (part of TIM22 mitochondrial import inner membrane insertion complex) [direct assay: PMID 22152483]
- SDH3 (part of respiratory chain complex II (succinate dehydrogenase)) [direct assay: PMID 9822678]
- respiratory chain complex II (succinate dehydrogenase)